CDK1 (part 3 of 3)
Organism: Homo sapiens
Modification: phosphorylation
Protein name: Cyclin-dependent kinase 1

Substrates and sites (the sources may list a subunit or partner of the modifying enzyme):
- PHLPP1: Ser317 [PhosphoSite]; Ser321 [PhosphoSite]; Ser323 [PhosphoSite]; Ser324 [PhosphoSite]; Ser335 [PhosphoSite]; Ser336 [PhosphoSite]; Ser345 [PhosphoSite]; Thr409 [PhosphoSite]; Ser411 [PhosphoSite]; Ser412 [PhosphoSite]; Ser425 [PhosphoSite]; Ser450 [PhosphoSite]; Thr451 [PhosphoSite]
- PI4KB: Ser266 [KEA, PhosphoSite; PMID 18220336]
- PIK3C2A: Ser259 [HPRD, KEA, PhosphoSite, SIGNOR, phosphoELM; PMID 12719431]
- PIK3C3: Thr159 [PhosphoSite, REACH, RLIMS-P, SIGNOR, Sparser; PMID 20513426, 26108642, 27680387, 28409123, 28858266, 30572663, 30662557, 32516310, 34093198]
- PIP5K1C: Ser650 [HPRD, PhosphoSite]
- PITPNM1: Thr287 [KEA, PhosphoSite, SIGNOR, dbPTM, phosphoELM; PMID 15125835]; Ser382 [KEA, PhosphoSite, RLIMS-P, SIGNOR, dbPTM, phosphoELM; PMID 15125835]
- PKM: Ser37 [PhosphoSite, Sparser; PMID 34185676]
- PKN1: Ser533 [PhosphoSite, REACH, SIGNOR, Sparser; PMID 31981797]; Ser537 [PhosphoSite, REACH, SIGNOR, Sparser; PMID 31981797]; Ser562 [PhosphoSite, REACH, SIGNOR, Sparser; PMID 31981797]; Ser916 [KEA, PhosphoSite, REACH, SIGNOR, Sparser; PMID 17570479, 31981797]
- PKN2: Ser535 [HPRD, KEA, PhosphoSite, phosphoELM; PMID 18691976]
- PLEC: Thr4370 [HPRD, KEA; PMID 8626512]; Thr4380 [HPRD, KEA; PMID 8626512]; Thr4388 [HPRD, KEA; PMID 8626512]; Thr4402 [HPRD, KEA; PMID 8626512]; Thr4406 [HPRD, KEA; PMID 8626512]; Thr4539 [HPRD, KEA, PhosphoSite, SIGNOR, phosphoELM; PMID 8626512, 19709076]
- PML: Ser518 [PhosphoSite, REACH; PMID 23526763]
- POLR1G: Ser285 [HPRD, PhosphoSite, phosphoELM]
- POLR2A: Ser1616 [KEA; PMID 1899239]; Ser1619 [KEA; PMID 1899239]; Ser1920 [PhosphoSite, phosphoELM]; Ser1934 [HPRD, PhosphoSite, phosphoELM]
- POM121: Thr203 [KEA; PMID 18234856]
- PPM1D: Ser40 [SIGNOR; PMID 33309518]
- PPP1CA: Thr320 [KEA, PhosphoSite, SIGNOR, phosphoELM; PMID 10880350, 12202491, 18088087, 9122166, 97225924]; Thr331 [HPRD, PhosphoSite, phosphoELM]
- PPP1R12A: Ser473 [REACH, Sparser, dbPTM; PMID 22641346, 24785407, 30105004, 31416392, 32900880, 33280275, 33597927, 18477460, 18669648]
- PPP1R13L: Ser84 [PhosphoSite, REACH, SIGNOR; PMID 30105797]; Ser113 [PhosphoSite, REACH, SIGNOR; PMID 30105797]
- PPP1R1B: Thr75 [HPRD, KEA, PhosphoSite, REACH, phosphoELM; PMID 17570479, 28904862]
- PPP2CA: Thr304 [PhosphoSite]
- PPP6R2: Ser771 [PhosphoSite, SIGNOR; PMID 29764989]
- PRC1: Thr470 [REACH, Sparser, dbPTM; PMID 17438553, 20633640, 17351640, 9885575]; Thr481 [HPRD, PhosphoSite, REACH, RLIMS-P, Sparser, dbPTM, phosphoELM; PMID 17438553, 20633640, 22621898, 23940115, 32869743, 16964243, 17351640, 18691976, 9885575]
- PRDX1: Thr90 [KEA, PhosphoSite, REACH, SIGNOR, Sparser, dbPTM, phosphoELM; PMID 11986303, 19923889, 30678096]
- PRPS1: Ser103 [PhosphoSite, SIGNOR; PMID 31253668]
- PSEN1: Thr354 [HPRD, PhosphoSite, phosphoELM]
- PTHLH: Thr108 [HPRD, KEA, PhosphoSite, phosphoELM; PMID 10373465]; Thr121 [SIGNOR; PMID 10373465]
- PTK2: Ser722 [KEA; PMID 11160818]
- PTPN1: Ser386 [HPRD, KEA, PhosphoSite, REACH, RLIMS-P, SIGNOR, dbPTM, phosphoELM; PMID 8491187, 93259136, 9600099, 23348582, 9006942]
- PTPN2: Ser304 [HPRD, KEA, PhosphoSite, SIGNOR, phosphoELM; PMID 15030318, 18669648, 18767875, 19413330, 19651622, 20068231]
- PTTG1: Ser165 [HPRD, KEA, PhosphoSite, REACH, SIGNOR, Sparser, dbPTM, phosphoELM; PMID 10656688, 18669648, 18767875, 19651622, 19664995, 20058876, 20068230, 20068231, 15302935, 16964243, 21937724]
- PTTG2: Ser165 [HPRD, PhosphoSite, SIGNOR; PMID 10656688]
- PYCR2: Ser304 [HPRD, PhosphoSite, phosphoELM]
- RAB11FIP3: Ser102 [PhosphoSite, RLIMS-P, SIGNOR, dbPTM; PMID 22401586]
- RAB4A: Ser204 [HPRD, KEA, PhosphoSite, phosphoELM; PMID 1425574, 93049188]
- RAB5B: Ser123 [HPRD, KEA, PhosphoSite, REACH, SIGNOR, Sparser, phosphoELM; PMID 10403367, 25478908]
- RACGAP1: Thr588 [HPRD, PhosphoSite, phosphoELM; PMID 16565220, 16964243, 18201571, 18669648, 20068231]
- RAD9A: Ser277 [HPRD, KEA, PhosphoSite, SIGNOR, phosphoELM; PMID 12709442, 12734188]; Thr292 [HPRD, KEA, PhosphoSite, SIGNOR, phosphoELM; PMID 12734188]; Ser328 [HPRD, KEA, PhosphoSite, SIGNOR, phosphoELM; PMID 12709442, 12734188]; Ser336 [HPRD, KEA, PhosphoSite, SIGNOR, phosphoELM; PMID 12709442, 12734188]; Thr355 [HPRD, KEA, PhosphoSite, SIGNOR, phosphoELM; PMID 12709442, 12734188]
- RANBP2: Thr2153 [PhosphoSite, SIGNOR; PMID 26051540]; Ser2246 [PhosphoSite, SIGNOR; PMID 26051540]; Ser2251 [HPRD, PhosphoSite, SIGNOR, phosphoELM; PMID 26051540]; Ser2276 [KEA, PhosphoSite, SIGNOR; PMID 17570479, 26051540]; Ser2280 [PhosphoSite, SIGNOR; PMID 26051540]
- RANGAP1: Thr409 [KEA, PhosphoSite, RLIMS-P, SIGNOR, phosphoELM; PMID 15037602]; Ser428 [KEA, SIGNOR; PMID 17570479, 15037602]; Ser442 [SIGNOR; PMID 15037602]
- RAP1GAP: Ser484 [HPRD, KEA, PhosphoSite, SIGNOR, phosphoELM; PMID 1406653, 18669648, 18767875, 20068231]; Ser548 [HPRD, PhosphoSite, phosphoELM]
- RB1: Ser249 [HPRD, KEA, PhosphoSite, SIGNOR, dbPTM, phosphoELM; PMID 1756735, 18669648, 19651622, 19664994, 19664995, 20058876, 20068231, 92097548, 18220336, 19413330, 19690332]; Thr252 [HPRD, KEA, PhosphoSite, RLIMS-P, SIGNOR, dbPTM, phosphoELM; PMID 1756735, 18669648, 20068231, 92097548, 18220336, 19690332]; Thr373 [HPRD, KEA, PhosphoSite, SIGNOR, dbPTM, phosphoELM; PMID 1756735, 19651622, 18220336, 19690332]; Ser807 [HPRD, KEA, PhosphoSite, REACH, SIGNOR, dbPTM, phosphoELM; PMID 1756735, 18669648, 19651622, 20058876, 20068231, 92097548, 19118012, 21249227, 26832662, 15084261, 19690332]; Ser811 [HPRD, KEA, PhosphoSite, REACH, SIGNOR, dbPTM, phosphoELM; PMID 1756735, 18669648, 19651622, 20068231, 92097548, 15084261, 19118012, 26832662, 19690332]
- RBBP5: Thr252 [dbPTM]; Ser497 [dbPTM; PMID 17081983]
- RBBP8: Ser327 [KEA, PhosphoSite, REACH, Sparser; PMID 17570479, 30657944]; Thr847 [dbPTM; PMID 19202191]
- RBL2: Ser413 [HPRD, PhosphoSite, phosphoELM]; Thr417 [HPRD, PhosphoSite, phosphoELM]; Thr642 [HPRD, PhosphoSite, phosphoELM]; Ser662 [HPRD, PhosphoSite, phosphoELM]; Ser688 [HPRD, PhosphoSite, phosphoELM]; Thr694 [HPRD, PhosphoSite, phosphoELM]; Ser1044 [HPRD, PhosphoSite, phosphoELM]; Ser1068 [HPRD, PhosphoSite, phosphoELM]; Ser1080 [HPRD, PhosphoSite, phosphoELM]; Thr1097 [HPRD, PhosphoSite, phosphoELM]; Ser1112 [HPRD, PhosphoSite, phosphoELM]
- RCC1: Ser2 [HPRD, KEA, PhosphoSite, SIGNOR; PMID 15014043]; Ser11 [HPRD, KEA, PhosphoSite, REACH, SIGNOR, Sparser, phosphoELM; PMID 17570479, 15014043]; Thr274 [PhosphoSite, SIGNOR; PMID 15014043]; Thr305 [PhosphoSite]; Ser387 [PhosphoSite, SIGNOR; PMID 15014043]; Ser418 [PhosphoSite]
- RECQL4: Ser89 [PhosphoSite, REACH; PMID 29229926]; Ser251 [PhosphoSite, REACH, RLIMS-P, SIGNOR; PMID 29229926]
- RECQL5: Ser727 [PhosphoSite, REACH, Sparser; PMID 28575661]
- REPS2: Ser463 [PhosphoSite, SIGNOR; PMID 10764745]
- RFC1: Thr506 [HPRD, PhosphoSite, SIGNOR; PMID 12930972]; Ser518 [HPRD, PhosphoSite]
- RGCC: Thr111 [HPRD, PhosphoSite, SIGNOR, dbPTM; PMID 11687586, 19690332]
- RGPD3: Ser1276 [PhosphoSite]
- RGPD4: Ser1276 [PhosphoSite]
- RGPD5: Ser1275 [PhosphoSite]
- RGPD8: Ser1275 [PhosphoSite]
- RIT1: Ser209 [PhosphoSite]
- RNF138: Thr27 [SIGNOR; PMID 38309501]
- RNMT: Thr77 [PhosphoSite, SIGNOR, Sparser; PMID 26942677, 27317694, 27791484]
- RPA2: Ser23 [HPRD, KEA, PhosphoSite, REACH, SIGNOR, phosphoELM; PMID 20068231, 9295339, 1318195, 22977173]; Ser29 [HPRD, KEA, PhosphoSite, REACH, SIGNOR, dbPTM, phosphoELM; PMID 20068231, 9295339, 9139719, 1318195, 22977173]; Ser33 [PhosphoSite]
- RPS3: Thr221 [PhosphoSite, REACH, RLIMS-P, SIGNOR; PMID 21871177]; Thr237 [HPRD, PhosphoSite, phosphoELM]
- RPS6KB1: Ser394 [HPRD, KEA, PhosphoSite, SIGNOR, phosphoELM; PMID 12586835, 18669648, 9271440, 11914378, 14993219]; Ser434 [HPRD, KEA, PhosphoSite, SIGNOR, phosphoELM; PMID 12586835, 9271440, 11914378, 14993219, 15208671, 15809305]; Thr444 [HPRD, KEA, PhosphoSite, SIGNOR, phosphoELM; PMID 11914378, 12586835, 17081983, 17570479, 11705993, 15774499]; Ser447 [HPRD, KEA, PhosphoSite, phosphoELM; PMID 11914378, 12586835, 16964243, 17081983]
- RPTOR: Ser696 [PhosphoSite, REACH, SIGNOR, Sparser, phosphoELM; PMID 20169205, 20849387, 32854217]; Thr706 [PhosphoSite, REACH, SIGNOR, phosphoELM; PMID 20169205, 20849387, 32854217]
- RRM2: Ser20 [HPRD, KEA, PhosphoSite, SIGNOR, phosphoELM; PMID 17924679, 18669648, 18767875, 19413330, 19415658, 19664995, 20058876, 9990288, 16964243]; Thr33 [PhosphoSite, SIGNOR, Sparser; PMID 22632967, 35021095]; Ser80 [HPRD, PhosphoSite, phosphoELM]
- RSF1: Ser1375 [PhosphoSite, REACH, RLIMS-P, Sparser; PMID 26259146, 34147108]
- RUNX1: Ser21 [SIGNOR; PMID 21059642]; Ser48 [PhosphoSite]; Ser249 [SIGNOR; PMID 16046550]; Ser266 [SIGNOR; PMID 16046550]; Thr273 [SIGNOR; PMID 16046550]; Ser276 [HPRD, PhosphoSite, REACH, SIGNOR, Sparser; PMID 16046550, 17015473, 19386523, 25914884]; Ser293 [PhosphoSite]; Thr300 [PhosphoSite]; Ser303 [HPRD, PhosphoSite]; Ser397 [SIGNOR; PMID 21059642]; Ser424 [PhosphoSite]
- RUNX2: Ser451 [dbPTM; PMID 16407259]; Ser465 [HPRD, PhosphoSite, SIGNOR, phosphoELM; PMID 16407259]
- SAMHD1: Thr592 [HPRD, PhosphoSite, REACH, RLIMS-P, SIGNOR, Sparser, phosphoELM; PMID 23602554, 24586870, 24623419, 26667483, 27815502, 28122869, 32209571, 32375558, 34238351]
- SCML2: Ser267 [PhosphoSite]; Thr305 [PhosphoSite]; Ser511 [KEA, PhosphoSite; PMID 17570479]; Ser590 [PhosphoSite]
- SEPTIN9: Thr24 [PhosphoSite]
- SET: Ser7 [PhosphoSite]
- SGO1: Thr346 [PhosphoSite, REACH, SIGNOR, Sparser; PMID 23242214, 24055156, 26365192, 29312936, 29971233, 32451529]
- SIRT1: Thr530 [HPRD, PhosphoSite]; Ser540 [PhosphoSite, SIGNOR; PMID 19107194]
- SIRT2: Ser368 [HPRD, KEA, PhosphoSite, SIGNOR, Sparser, phosphoELM; PMID 17488717, 20078221, 22704201]
- SIRT3: Thr150 [PhosphoSite, REACH, SIGNOR, Sparser; PMID 26141949]; Ser159 [PhosphoSite, REACH, RLIMS-P, SIGNOR, Sparser; PMID 26141949]
- SKA3: Thr203 [PhosphoSite]; Thr217 [PhosphoSite]; Ser283 [PhosphoSite]; Thr291 [PhosphoSite]; Thr358 [PhosphoSite, REACH, SIGNOR; PMID 28479321, 29971233]; Thr360 [PhosphoSite, REACH, SIGNOR; PMID 28479321, 29971233]
- SLBP: Thr62 [HPRD, PhosphoSite, SIGNOR, Sparser, dbPTM, phosphoELM; PMID 18490441, 27773672, 12588979]
- SOD2: Ser106 [PhosphoSite, RLIMS-P, Sparser; PMID 23243068, 25578653]
- SP1: Ser720 [PhosphoSite, REACH, Sparser; PMID 25398907]; Thr723 [PhosphoSite, REACH, Sparser; PMID 25398907]; Thr737 [PhosphoSite, REACH, Sparser; PMID 25398907]; Thr739 [HPRD, PhosphoSite, REACH, SIGNOR, Sparser, phosphoELM; PMID 20150555, 22266860, 25398907, 28831131]
- SPAG5: Ser135 [PhosphoSite, RLIMS-P; PMID 27325694]; Ser249 [PhosphoSite]
- SQSTM1: Thr269 [HPRD, KEA, PhosphoSite, REACH, RLIMS-P, SIGNOR, Sparser, phosphoELM; PMID 17570479, 20974803, 22424619, 23856904, 26279575, 28963527, 29423120, 30332964]; Ser272 [HPRD, PhosphoSite, REACH, SIGNOR, Sparser, phosphoELM; PMID 20974803, 22424619, 23856904, 26279575, 28963527, 29423120, 30332964]
- SRC: Ser75 [HPRD, PhosphoSite, REACH, phosphoELM; PMID 12801906, 30963106]
- SREBF1: Ser439 [KEA, PhosphoSite, RLIMS-P, SIGNOR, phosphoELM; PMID 16880739]; Ser469 [PhosphoSite, phosphoELM]
- SRRM2: Thr866 [HPRD, PhosphoSite, phosphoELM]; Thr1413 [HPRD, PhosphoSite, phosphoELM]
- SSR1: Ser268 [HPRD, PhosphoSite, phosphoELM]
- STAT3: Ser727 [KEA, REACH, RLIMS-P, Sparser; PMID 12763138, 16669628, 24743777]
- STIM1: Ser668 [HPRD, PhosphoSite, REACH, SIGNOR, Sparser, phosphoELM; PMID 19881501]
- STIP1: Ser189 [SIGNOR; PMID 14754904]; Thr198 [REACH, SIGNOR, Sparser; PMID 14754904, 27515256, 28559789, 31466231]; Thr332 [SIGNOR; PMID 14754904]
- STK3: Ser385 [PhosphoSite, REACH, RLIMS-P, Sparser; PMID 27566175]
- STMN1: Ser25 [HPRD, KEA, PhosphoSite, SIGNOR, dbPTM, phosphoELM; PMID 11135364, 16964243, 17287340, 17693683, 17924679, 18212344, 18452278, 18491316, 18669648, 18707149, 18767875, 19413330, 19415658, 19651622, 19664994, 19664995, 20058876, 20068231, 20230923, 8125092, 8325880, 8376365, 16083285, 16094384, 17081983, 8245003, 94064639, 9731215, 1737801, 18220336, 19690332]; Ser38 [HPRD, KEA, PhosphoSite, RLIMS-P, SIGNOR, Sparser, dbPTM, phosphoELM; PMID 16427064, 16964243, 17287340, 17693683, 17924679, 18212344, 18452278, 18491316, 18578522, 18669648, 18767875, 19413330, 19415658, 19651622, 19664994, 19664995, 20058876, 20068231, 20230923, 8125092, 8376365, 17081983, 8245003, 8325881, 93315482, 9731215, 1737801, 18187866, 19690332, 8325880]
- STMN2: Ser73 [HPRD, KEA, PhosphoSite, phosphoELM; PMID 11718727, 9126608, 9525956]
- SUN1: Ser48 [PhosphoSite, REACH, SIGNOR, Sparser; PMID 25482198, 26842404, 26927181, 27025256]; Ser333 [PhosphoSite]; Ser334 [SIGNOR; PMID 25482198]
- SUPT5H: Ser666 [HPRD, PhosphoSite, phosphoELM]
- SYN1: Ser551 [HPRD, PhosphoSite, phosphoELM]
- SYN3: Ser470 [HPRD, KEA, PhosphoSite, SIGNOR, phosphoELM; PMID 14732590]
- TCOF1: Ser156 [HPRD, PhosphoSite, phosphoELM]; Ser583 [HPRD, PhosphoSite, phosphoELM]; Thr983 [HPRD, PhosphoSite, phosphoELM]
- TERF1: Thr344 [PhosphoSite]; Thr371 [PhosphoSite, REACH, RLIMS-P, Sparser; PMID 21712819, 22266654, 23997120]
- TERT: Thr249 [PhosphoSite, SIGNOR, Sparser; PMID 32214089]
- TEX14: Thr618 [PhosphoSite, SIGNOR; PMID 22405274]; Thr727 [PhosphoSite, SIGNOR; PMID 22405274]; Thr728 [PhosphoSite, SIGNOR; PMID 22405274]
- TFCP2L1: Thr177 [PhosphoSite, REACH, SIGNOR, Sparser; PMID 31709755]
- TFPT: Ser180 [HPRD, PhosphoSite]
- TIAM1: Ser1466 [PhosphoSite, REACH, Sparser; PMID 26078008]
- TK1: Ser13 [HPRD, KEA, PhosphoSite, SIGNOR, phosphoELM; PMID 14697231, 19413330, 20068231, 9575153, 12435275]
- TMPO: Ser424 [HPRD, PhosphoSite]
- TOB2: Ser254 [PhosphoSite, SIGNOR; PMID 32404348]
- TOP1: Ser112 [HPRD, PhosphoSite, SIGNOR, phosphoELM; PMID 18408216]; Ser394 [PhosphoSite, SIGNOR; PMID 18408216]
- TOP2A: Ser1213 [HPRD, KEA, PhosphoSite, phosphoELM; PMID 12569090, 16565220, 16964243, 18452278, 18669648, 18691976, 19007248, 19415658, 19651622, 19664995, 19691289, 20058876, 20068230, 20068231, 7635160, 15302935, 17081983]; Ser1247 [HPRD, KEA, PhosphoSite, SIGNOR, phosphoELM; PMID 12569090, 16565220, 17287340, 17924679, 18452278, 18669648, 18691976, 18767875, 19007248, 19413330, 19415658, 19651622, 19664994, 19664995, 19691289, 20058876, 20068231, 7635160, 15302935, 17081983]; Ser1354 [HPRD, KEA, PhosphoSite, SIGNOR, phosphoELM; PMID 12569090, 16565220, 18452278, 18669648, 19007248, 19651622, 19691289, 20068231, 7635160, 15302935, 17081983]; Ser1361 [HPRD, KEA, PhosphoSite, SIGNOR, phosphoELM; PMID 12569090, 7635160]; Ser1393 [HPRD, KEA, PhosphoSite, SIGNOR, phosphoELM; PMID 12569090, 16565220, 18452278, 18669648, 19007248, 19651622, 20068231, 7635160, 17081983]
- TOP2B: Ser1419 [HPRD, PhosphoSite, phosphoELM]; Ser1424 [PhosphoSite]
- TP53: Ser33 [HPRD, PhosphoSite, phosphoELM]; Ser313 [KEA, REACH, Sparser; PMID 7862459, 12767922]; Ser315 [HPRD, PhosphoSite, REACH, RLIMS-P, SIGNOR, Sparser, phosphoELM; PMID 1584757, 20661218, 20808790, 2156209, 24173284, 26029996, 30481564, 8357826, 8507490, 9467949]
- TP53BP1: Thr1609 [PhosphoSite, REACH, Sparser; PMID 25607646, 25789670]; Ser1678 [PhosphoSite, REACH, RLIMS-P, SIGNOR, Sparser; PMID 25607646, 29603287, 30685087]
- TP73: Thr86 [HPRD, KEA, PhosphoSite, REACH, SIGNOR, phosphoELM; PMID 12676926, 15985436, 17620410]
- TPP1: Thr201 [PhosphoSite]
- TPR: Ser2073 [PhosphoSite]
- TPX2: Thr72 [PhosphoSite, SIGNOR; PMID 25688093]; Ser738 [HPRD, PhosphoSite, phosphoELM]
- TRIM32: Ser328 [PhosphoSite]; Ser335 [PhosphoSite]; Ser339 [PhosphoSite]
- TSC1: Thr417 [HPRD, KEA, PhosphoSite, RLIMS-P, SIGNOR, Sparser, phosphoELM; PMID 14551205, 29559472, 35096832]; Ser584 [HPRD, KEA, PhosphoSite, SIGNOR, Sparser, phosphoELM; PMID 14551205, 29559472, 35096832]; Thr1047 [HPRD, KEA, PhosphoSite, SIGNOR, Sparser, phosphoELM; PMID 14551205, 29559472, 35096832]
- TTK: Ser281 [PhosphoSite, Sparser; PMID 30909555]
- TUBB3: Ser172 [dbPTM; PMID 16371510]
- U2AF2: Ser79 [HPRD, PhosphoSite, phosphoELM]
- UBA1: Ser4 [HPRD, KEA, PhosphoSite, SIGNOR, phosphoELM; PMID 20068231, 7673335, 9099746]; Ser835 [HPRD, KEA, PhosphoSite, SIGNOR, phosphoELM; PMID 18669648, 19413330, 19651622, 20068231, 7724583]
- UBAP2L: Ser454 [HPRD, PhosphoSite, phosphoELM]
- UBE2A: Ser45 [KEA; PMID 11953320]; Ser90 [HPRD, KEA; PMID 11953320]; Ser120 [HPRD, KEA, PhosphoSite, SIGNOR, phosphoELM; PMID 11953320]
- UBE2I: Ser71 [PhosphoSite, REACH, RLIMS-P; PMID 24953629]
- UBXN2B: Ser56 [HPRD, PhosphoSite, SIGNOR; PMID 23500464]; Thr59 [HPRD, PhosphoSite, SIGNOR; PMID 23500464]
- UGDH: Thr461 [PhosphoSite]
- UHRF1: Ser639 [PhosphoSite, SIGNOR; PMID 22411829]
- UIMC1: Ser677 [PhosphoSite, REACH, Sparser; PMID 23264621, 28569838]
- UNG: Ser12 [SIGNOR; PMID 18079698]; Ser14 [SIGNOR; PMID 18079698]; Ser23 [SIGNOR; PMID 18079698]; Thr60 [SIGNOR; PMID 18079698]; Ser64 [HPRD, PhosphoSite, SIGNOR, phosphoELM; PMID 18079698]
- USP1: Ser313 [HPRD, PhosphoSite, REACH, RLIMS-P, SIGNOR, Sparser, phosphoELM; PMID 23116119, 25962961, 32951278]
- USP14: Thr235 [HPRD, PhosphoSite]
- USP16: Ser552 [HPRD, PhosphoSite, REACH, RLIMS-P, SIGNOR, phosphoELM; PMID 24013421, 28380042]
- USP24: Ser1616 [PhosphoSite, SIGNOR; PMID 27991932]; Ser2047 [PhosphoSite, SIGNOR; PMID 27991932]; Ser2604 [PhosphoSite, SIGNOR; PMID 27991932]
- USP9X: Ser2547 [PhosphoSite, REACH, SIGNOR; PMID 32152317]
- VCPIP1: Thr761 [PhosphoSite, REACH, SIGNOR, Sparser; PMID 23500464]; Ser768 [PhosphoSite, REACH, RLIMS-P, SIGNOR, Sparser; PMID 23500464]
- VGLL4: Ser58 [PhosphoSite]; Ser155 [PhosphoSite]; Thr159 [PhosphoSite]; Ser280 [PhosphoSite]
- VHL: Ser80 [SIGNOR; PMID 36813923]
- VIM: Ser55 [HPRD, KEA, PhosphoSite, REACH, RLIMS-P, SIGNOR, Sparser, phosphoELM; PMID 17570479, 16260496, 16542212, 21422740, 22120848, 24073199, 25184044, 25960391, 30105004, 30627484, 31727981, 31973707, 7983050, 9168797, 9751907]; Ser56 [HPRD, KEA, PhosphoSite, REACH, RLIMS-P, Sparser, dbPTM, phosphoELM; PMID 15345747, 16565220, 16964243, 17287340, 17924679, 18212344, 18491316, 18578522, 18669648, 18691976, 18707149, 18767875, 19007248, 19413330, 19415658, 19651622, 19664995, 19691289, 20058876, 20068230, 20068231, 7983050, 12761892, 15713670, 15766329, 17081983, 27603133, 31040125, 19369195, 19690332, 21465480]
- WAC: Thr244 [PhosphoSite, SIGNOR; PMID 30021153]; Thr457 [PhosphoSite, SIGNOR; PMID 30021153]; Thr471 [PhosphoSite, SIGNOR; PMID 30021153]; Thr482 [PhosphoSite, SIGNOR; PMID 30021153]
- WEE1: Ser53 [KEA, REACH, RLIMS-P, Sparser; PMID 15070733, 16085715, 19489726, 30067982]; Ser123 [HPRD, KEA, PhosphoSite, REACH, RLIMS-P, SIGNOR, Sparser, dbPTM, phosphoELM; PMID 15070733, 16085715, 17570479, 19489726, 23051732, 30067982]; Ser139 [KEA, PhosphoSite, RLIMS-P; PMID 17570479, 23051732]
- WWC1: Ser542 [PhosphoSite, REACH, Sparser]; Ser931 [PhosphoSite, REACH, Sparser]
- WWTR1: Ser90 [PhosphoSite, SIGNOR; PMID 26183396, 26375055]; Ser105 [PhosphoSite, SIGNOR; PMID 26183396, 26375055]; Thr285 [PhosphoSite, SIGNOR; PMID 26183396]; Thr326 [PhosphoSite, SIGNOR; PMID 26375055]; Thr346 [PhosphoSite, SIGNOR; PMID 26375055]
- XIAP: Ser40 [PhosphoSite, Sparser; PMID 27927753]
- XPO1: Ser391 [PhosphoSite]
- YAP1: Thr119 [PhosphoSite, SIGNOR, Sparser; PMID 24101154]; Ser128 [PhosphoSite]; Ser138 [PhosphoSite, SIGNOR; PMID 26933062]; Thr143 [PhosphoSite, SIGNOR; PMID 26933062]; Ser217 [PhosphoSite]; Ser289 [PhosphoSite, SIGNOR, Sparser; PMID 24101154]; Ser367 [PhosphoSite, SIGNOR, Sparser; PMID 24101154, 26933062]
- ZC3H11A: Thr321 [HPRD, PhosphoSite, phosphoELM]
- ZC3HC1: Ser395 [HPRD, PhosphoSite, SIGNOR, phosphoELM; PMID 17389604]
- ZMYM3: Thr826 [HPRD, PhosphoSite]